MiR‐24‐3p regulates cell proliferation and milk protein synthesis in mammary epithelial cells through cooperatively acting with MEN1/menin
MiR‐24‐3p regulates cell proliferation and milk protein synthesis of mammary epithelial cells through menin in dairy cows. Cao Qiaoqiao, et al. J Cell Physiol. 2019 Feb;234(2):1522-1533. PMC6282567, F6

MiR‐24‐3p regulates cell proliferation and milk protein synthesis in mammary epithelial cells through cooperatively acting with MEN1/menin. MiR‐24‐3p positively regulates the proliferation of mammary epithelial cells, promoting the G1/S cell phase progression. While, MEN1/menin was found, in our previous study (Li et al., ), negatively control the proliferation of at G1/S phase progression, causing cell growth arrest. This is contributed to the negative feedback controlling model between miR‐24‐3p and MEN1/menin. The dynamic balance model between miR‐24‐3p and MEN1/menin also make an opposite impacts on milk protein synthesis of mammary epithelial cells through PI3K/AKT/mTOR and/or JAK/STAT signaling pathway. The solid line represents fluxes found in the current study; the dotted line represents previously found effects or fluxes (Li et al., ). The arrows indicate the positive regulation, and the blunt‐ended ones indicate the negative regulation. AKT: protein kinase B; JAK: Janus kinase; MEN1: multiple endocrine tumor type 1; mTOR: mammalian target of rapamycin; PI3K: phosphatidylinositol‐3‐kinase; STAT: signal transducer and activators of transcription [Color figure can be viewed at wileyonlinelibrary.com]

Automatic matches of the figure's words to Homo sapiens gene names (unchecked): JAK2, TYK2, GNAT3, JAK1, GNAT2, JAK3, GNAS, GNAL, GNAO1, GNAT1, GNAZ, AKT2, STAT1, STAT5B, STAT6, PIK3R4, PIK3CA, STAT4, STAT3, PIK3R3, GNAI2, GNAI3, PIK3CB, AKT3, AKT1, MTOR, PIK3R6, PIK3R5, GNAI1, STAT5A, PIK3CD, PIK3CG, STAT2
